# C1a-C1b:*-O2b:C4a-C1c; C4a-C1c:*-C1c:C1a+O4a-C1b+O1a
KEGG reaction class RC02847 (atom-type changes at the reaction centre, the different atoms and the matched atoms)

## Substrate-product pairs
  Acetaldehyde / 7,8-Dihydroneopterin 3'-triphosphate

## Reactions
  7,8-Dihydroneopterin 3'-triphosphate + H2O <=> 6-Carboxy-5,6,7,8-tetrahydropterin + Acetaldehyde + Triphosphate (R09959)

## Orthologs
  6-pyruvoyltetrahydropterin/6-carboxytetrahydropterin synthase [EC:4.2.3.12 4.1.2.50] (K01737)
